One subsystem of Curated model of A. baumannii AB5075 (BioModels MODEL2406250009), a genome-scale metabolic model of Acinetobacter baumannii AB5075: 12 reactions and 21 genes.
The model assigns no subsystems; reactions are grouped by the KEGG pathway of their KEGG reaction, so a group may be only a fragment of its pathway.

1. Enolase, EC 4.2.1.11
   D-Glycerate 2-phosphate ⇌ H2O + Phosphoenolpyruvate  (cytosol)
   Genes: ABUW_1827
   Rhea 10164, 10165; KEGG R00658; MetaNetX MNXR97932

2. Phosphoglycerate mutase, EC 5.4.2.12, 5.4.2.1, 5.4.2.11
   D-Glycerate 2-phosphate ⇌ 3-Phospho-D-glycerate  (cytosol)
   Genes: ABUW_2095 or ABUW_3643
   Rhea 15901, 15902; KEGG R01518; MetaNetX MNXR102547

3. Phosphoglycerate kinase, EC 2.7.2.3
   3-Phospho-D-glycerate + ATP ⇌ 3-Phospho-D-glyceroyl phosphate + ADP  (cytosol)
   Genes: ABUW_2271
   Rhea 14801, 14802; KEGG R01512; MetaNetX MNXR102538

4. Glyceraldehyde-3-phosphate dehydrogenase, EC 1.2.1.59, 1.2.1.12
   Glyceraldehyde 3-phosphate + NAD+ + Phosphate ⇌ 3-Phospho-D-glyceroyl phosphate + H+ + NADH  (cytosol)
   Genes: ABUW_1050 or ABUW_2747
   Rhea 10300, 10301; KEGG R01061; MetaNetX MNXR100040

5. Phosphoenolpyruvate carboxykinase, EC 4.1.1.49
   ATP + Oxaloacetate → ADP + CO2 + Phosphoenolpyruvate  (cytosol)
   Genes: ABUW_0913
   Rhea 18617, 18618; KEGG R00341; MetaNetX MNXR103099

6. Triose-phosphate isomerase, EC 5.3.1.1
   Dihydroxyacetone phosphate ⇌ Glyceraldehyde 3-phosphate  (cytosol)
   Genes: ABUW_3548
   Rhea 18585, 18586; KEGG R01015; MetaNetX MNXR104918

7. Acetyl-CoA synthetase, EC 6.2.1.1
   Acetate + ATP + CoA → Acetyl-CoA + AMP + Diphosphate  (cytosol)
   Genes: ABUW_0175
   Rhea 23176, 23177; KEGG R00235; MetaNetX MNXR95413

8. Alcohol dehydrogenase  reverse rxn  acetaldehyde   ethanol, EC 1.1.1.71, 1.1.1.1
   Acetaldehyde + H+ + NADH → Ethanol + NAD+  (cytosol)
   Genes: ABUW_0858
   Rhea 25290, 25291; KEGG R00754; MetaNetX MNXR95725

9. Alcohol dehydrogenase (ethanol), EC 1.1.1.71, 1.1.1.1
   Ethanol + NAD+ ⇌ Acetaldehyde + H+ + NADH  (cytosol)
   Genes: ABUW_1684 or ABUW_0858 or ABUW_1624 or ABUW_2057
   Rhea 25290, 25291; KEGG R00754; MetaNetX MNXR95725

10. Alcohol dehydrogenase (ethanol, NADP), EC 1.1.1.1, 1.1.1.184, 1.1.1.2, 1.1.1.21, 1.1.1.71
   Ethanol + NADP+ ⇌ Acetaldehyde + H+ + NADPH  (cytosol)
   Genes: ABUW_0046 or ABUW_2594
   KEGG R00746; MetaNetX MNXR95726

11. Aldehyde dehydrogenase (acetaldehyde, NAD), EC 1.2.1.5, 1.2.1.3
   Acetaldehyde + H2O + NAD+ → Acetate + 2 H+ + NADH  (cytosol)
   Genes: ABUW_2942 or ABUW_1884 or ABUW_1621 or ABUW_1869 or ABUW_2496 or ABUW_3390
   Rhea 25294, 25295; KEGG R00710; MetaNetX MNXR95749

12. Aldehyde dehydrogenase (acetaldehyde, NADP), EC 1.2.1.5, 1.2.1.-, 1.2.1.4
   Acetaldehyde + H2O + NADP+ → Acetate + 2 H+ + NADPH  (cytosol)
   Genes: ABUW_1621
   Rhea 25298, 25299; KEGG R00711; MetaNetX MNXR95750

Genes: ABUW_0175, ABUW_0858, ABUW_1684, ABUW_1624, ABUW_2057, ABUW_0046, ABUW_2594, ABUW_2942, ABUW_1884, ABUW_1621, ABUW_1869, ABUW_2496, ABUW_3390, ABUW_1827, ABUW_1050, ABUW_2747, ABUW_2271, ABUW_2095, ABUW_3643, ABUW_0913, ABUW_3548

Subsystem: Glycolysis / Gluconeogenesis